A drug group

Name of this drug group: Rusfertide
KEGG drug group DG03156

[Members]
  D12064  Rusfertide (USAN)
  D12065  Rusfertide acetate (USAN)
